Reaction: formaldehyde:NAD+ oxidoreductase (mycothiol-formylating)
KEGG reaction R05307

[Equation]
Formaldehyde + Mycothiol + NAD+ <=> S-Formylmycothiol + NADH + H+

[Compounds]
- NAD+ (C00003, C21H28N7O14P2)
- NADH (C00004, C21H29N7O14P2)
- Formaldehyde (C00067, CH2O)
- H+ (C00080, H)
- Mycothiol (C06717, C17H30N2O12S)
- S-Formylmycothiol (C06718, C18H30N2O13S)

[Substrate-product pairs]
- NAD+ / NADH (RC00001)
- Mycothiol / S-Formylmycothiol (RC00167)
- Formaldehyde / S-Formylmycothiol (RC01796)

[Enzymes]
- (EC 1.2.1.-)

[Cross-references]
- RHEA: 20604
